TERF2: pathway-derived functional interactions
Reactome functional interaction network. Organism: Homo sapiens.

- TERF2 acts on [catalysis, same complex, shared input] PCNA.
- TERF2 acts on and is acted on by [activation, catalysis, same complex, shared input] CTC1, STN1, TEN1.
- TERF2 inhibits (-) [inhibition, same complex, shared input] ATM.
- TERF2 inhibits (-) [inhibition] POLR2A, POLR2B, POLR2C, POLR2D, POLR2E, POLR2F, POLR2G, POLR2H, POLR2I, POLR2J, POLR2K, POLR2L.
- TERF2 is acted on by [activation, catalysis, same complex, shared input] WRN.
- TERF2 is acted on by [activation, catalysis] ANKRD28, PPP6C, PPP6R3.
- TERF2 is acted on by [activation, same complex, shared input] ATRX, DAXX.
- TERF2 is acted on by [catalysis, same complex, shared input] BLM.
- TERF2 is acted on by [catalysis] FEN1, LIG1, PIF1.
- TERF2 is functionally linked, without direction, to [catalysis, inhibition] CDK2.
- TERF2 is functionally linked, without direction, to [same complex, shared input] ACD, DKC1, DNA2, GAR1, H3-3A, H3-4, H4C1, LMNA, LMNB1, MRE11, NBN, NEIL3, NHP2, NOP10, PARP2, POLA1, POLA2, POLD1, POLD2, POLD3, POLD4, POT1, PRIM1, PRIM2, RAD21, RAD50, REC8, RFC1, RFC2, RFC3, RFC4, RFC5, RPA1, RPA2, RPA3, RTEL1, SMC1A, SMC1B, SMC3, STAG1, STAG2, STAG3, SUN1, SUN2, SYCP2, SYCP3, SYNE1, SYNE2, TERF1, TERF2IP, TERT, TINF2, WRAP53.